Curated chemical-gene interactions, Comparative Toxicogenomics Database
Organism: Homo sapiens

The compound results in decreased activity of protein:
- PON1 (PMID 12871208)

Interactions in context:
- the compound inhibits the reaction [Acetaldehyde results in increased expression of COL1A2 mRNA] (PMID 11343241)
- the compound inhibits the reaction [Acetaldehyde results in increased expression of FN1 mRNA] (PMID 11343241)
- the compound inhibits the reaction [Acetaldehyde results in increased phosphorylation of MAPK1 protein] (PMID 11343241)
- the compound inhibits the reaction [Acetaldehyde results in increased phosphorylation of MAPK3 protein] (PMID 11343241)
- Calcium promotes the reaction [Oleic Acid inhibits the reaction [the compound results in decreased activity of PON1 protein]] (PMID 12871208)
- Oleic Acid inhibits the reaction [the compound results in decreased activity of PON1 protein] (PMID 12871208)

Effects on cell and tissue processes:
- the compound results in decreased cellular hypotonic response, in Granulosa Cells, Cells, Cultured (PMID 20378617)
- [the compound results in decreased cellular hypotonic response] which results in decreased positive regulation of cell volume, in Granulosa Cells, Cells, Cultured (PMID 20378617)
- the compound inhibits the reaction [[sodium arsenite results in increased L-ascorbic acid transmembrane transport] which results in increased import of Ascorbic Acid], in U937 Cells (PMID 31647942)

Compound: 4-hydroxymercuribenzoate (MeSH C030601)
